oxalate degradation V

Organisms with evidence: Bacillus subtilis
Source: MetaCyc

Reaction steps:
1. oxalate + H+ => formate + CO2 (EC 4.1.1.2; OXALATE-DECARBOXYLASE-RXN)
   enzyme: oxalate decarboxylase [Bacillus subtilis], encoded by oxdC (BSU33240); cofactors: Mn2+

Genes (1): oxdC

Identifier: PWY-6698
Pathway class: Oxalate Degradation
Expected taxonomic range: Fungi; Bacteria
